Relations of Homo sapiens CCDC81 in Comparative Toxicogenomics Database, through Pathway Commons
This database curates links between chemicals and genes. Its gene-to-gene pairs are inferred by rule, often only because both genes are linked to the same chemical, so the cited papers may not show a direct effect.

CCDC81 is affected by CGP 52608 [PMID 28238834]; N(alpha)-methyl-L-tryptophan [PMID 31054353]; benzo[a]pyrene [PMID 27901495]; benzo[a]pyrene diol epoxide I [PMID 20382639]; bisphenol A [PMID 25181051, 29275510, 30816183, 32528016]; quercetin [PMID 21632981]; silicon dioxide [PMID 25895662]; sodium arsenite [PMID 34032870]; triadimefon [PMID 26705709]; trichostatin A [PMID 26705709]; valproic acid [PMID 26705709, 27188386].
CCDC81 is in a complex with RORA.